Relations of Homo sapiens FNBP1L in Comparative Toxicogenomics Database, through Pathway Commons
This database curates links between chemicals and genes. Its gene-to-gene pairs are inferred by rule, often only because both genes are linked to the same chemical, so the cited papers may not show a direct effect.

FNBP1L has its expression controlled by PPARA [PMID 19710929].
FNBP1L has its state changed by ABCB1 [PMID 25728017, 28903495]; ALAD [PMID 16341691, 19515364, 20510440, 28903495, 30025905, 30081045]; ALDH2 [PMID 28212632, 28903495]; AQP7 [PMID 11972053, 32406909]; AQP9 [PMID 11972053, 19341753, 32406909]; AS3MT [PMID 28537708, 32406909]; BACH1 [PMID 28903495, 36096218]; CTSL [PMID 23968587, 32406909]; GCLM [PMID 25728017, 28903495]; GSTO1 [PMID 16930657, 32406909]; GSTT1 [PMID 25728017, 28903495]; HECTD4 [PMID 28212632, 28903495]; MT2A [PMID 22005883, 28903495]; MYL2 [PMID 28212632, 28903495]; PNP [PMID 12928150, 19248796, 32406909]; SLC11A2 [PMID 25483413, 28903495]; SLC4A7 [PMID 17687451, 28903495]; SLCO1B1 [PMID 16479312, 32406909]; STIM1 [PMID 24953315, 28903495]; TRPC1 [PMID 24953315, 28903495]; VDR [PMID 19515364, 20692022, 23433214, 28903495].
FNBP1L is affected by (-)-epigallocatechin 3-gallate [PMID 22079256]; 17beta-hydroxy-5alpha-androstan-3-one [PMID 29581250]; 2,3,7,8-tetrachlorodibenzodioxine [PMID 21632981, 32109520]; Arsenic Trioxide [PMID 15761015]; CGP 52608 [PMID 28238834]; Enterolactone [PMID 19167446]; FR900359 [PMID 37730182]; Lactic Acid [PMID 30851411]; PhIP [PMID 20816883]; acrolein [PMID 32699268]; aflatoxin B1 [PMID 27153756]; all-trans-retinoic acid [PMID 33167477]; alpha-pinene [PMID 32699268]; aristolochic acid A [PMID 33212167]; arsenite(3-) [PMID 32406909]; benzo[a]pyrene [PMID 20064835, 27901495]; benzo[a]pyrene diol epoxide I [PMID 19150397]; bis(2-chloroethyl) sulfide [PMID 25102026]; bisphenol A [PMID 31601247]; caffeine [PMID 35688186]; calcitriol [PMID 16002434]; carbamazepine [PMID 25979313]; copper(II) sulfate [PMID 19549813]; coumarin [PMID 35688186]; coumestrol [PMID 19167446].
FNBP1L is affected by cyclosporin A [PMID 25562108, 27989131]; disodium selenite [PMID 18175754]; formaldehyde [PMID 23649840]; fulvestrant [PMID 31601247]; hydrogen peroxide [PMID 20044591]; ivermectin [PMID 32959892]; lead(0) [PMID 28903495]; leflunomide [PMID 28988120]; methyl methanesulfonate [PMID 23649840]; nickel atom [PMID 25583101]; ozone [PMID 32699268]; pirinixic acid [PMID 19710929]; potassium chromate [PMID 22079256]; quercetin [PMID 21632981, 35688186]; sodium arsenite [PMID 28595984, 34032870, 37682722]; sunitinib [PMID 31533062]; temozolomide [PMID 31758290]; testosterone [PMID 33359661]; urethane [PMID 28818685]; valproic acid [PMID 23179753]; volatile organic compound [PMID 32699268].
FNBP1L is in a complex with G3BP1; RORA.